Organism: Homo sapiens
Source: HGNC, mainclass

Members (5):
1. STEAP1, STEAP1B, STEAP2, STEAP3, STEAP4

Category: STEAP family